Text mining of the figure suggests these Homo sapiens genes: PCNA, FANCD2, FAS, PIK3C3, FLT3
Text mining of the figure suggests these Mus musculus genes: Usp1, Usp2, Pcna, Fancd2, Fas, Usp7, Usp13, Usp14, Pik3c3, Usp9x, Usp24, Usp10, Flt3

Caption: Interaction of USP inhibitors in the ubiquitin–proteasome pathway and cellular consequences. (A) A schematic representation about the role of USPs in the ubiquitin–proteasome pathway (image with orange and light pink background) and USP inhibitors (image with light blue background). (A1) USP14 acts as a regulator of the 26S proteasome, due to inhibiting the 19S subunit. USP14 can be inhibited by four different inhibitors: b-AP15, VLX1570, IU1 and WP1130. (A2) Cellular consequences of specific inhibition of some USPs with inhibitors only described as USP inhibitors. (Note: the text colors serve to help the reader to associate the inhibitor with its respective cellular consequence.).
Paper: Ubiquitin-Specific Proteases: Players in Cancer Cellular Processes. Lucas Cruz, et al. Pharmaceuticals (Basel). 2021 Sep;14(9):848. PMC8469789, F3
Pathway figure: Ubiquitin-Specific Proteases: Players in Cancer Cellular Processes
